MNXR182984: Phospholipid:1,2-diacyl-sn-glycerol O-acyltransferase

Reaction: Lysophospholipid (MNXM62358) + Triglyceride (MNXM732994) = 1,2-Diacyl-sn-glycerol (MNXM738572) + Phospholipid (MNXM93813)
Mass and charge balanced.
Compounds:
- Lysophospholipid (MNXM62358; keggC:C06254), C4H7O7P*2, charge 0, SMILES [*]OP(=O)(O)OCC(O)COC([*])=O
- Triglyceride (MNXM732994; seedM:cpd11677), C6H5O6*3, charge 0, SMILES [*]C(=O)OCC(COC([*])=O)OC([*])=O
- 1,2-Diacyl-sn-glycerol (MNXM738572; seedM:cpd19004), C5H6O5*2, charge 0, SMILES [*]C(=O)OCC(CO)OC([*])=O
- Phospholipid (MNXM93813; keggC:C00865), C5H6O8P*3, charge 0, SMILES [*]OP(=O)(O)OCC(COC([*])=O)OC([*])=O

The same reaction in each source database:
- ModelSEED rxn39497 (Phospholipid:1,2-diacyl-sn-glycerol O-acyltransferase): Phospholipid + 1,2-Diacyl-sn-glycerol = Triglyceride + Lysophospholipid
